Sonic Hedgehog (Shh) Pathway (PW091415)

Organism: Homo sapiens
Category: Signaling

Summary:
Sonic hedgehog is a protein that in humans is encoded by the SHH ("sonic hedgehog") gene.[5] Both the gene and the protein may also be found notated alternatively as "Shh". Sonic hedgehog is one of three proteins in the mammalian signaling pathway family called hedgehog, the others being desert hedgehog (DHH) and Indian hedgehog (IHH). SHH is the best studied ligand of the hedgehog signaling pathway. It plays a key role in regulating vertebrate organogenesis, such as in the growth of digits on limbs and organization of the brain. Sonic hedgehog is the best established example of a morphogen as defined by Lewis Wolpert's French flag model—a molecule that diffuses to form a concentration gradient and has different effects on the cells of the developing embryo depending on its concentration. SHH remains important in the adult. It controls cell division of adult stem cells and has been implicated in the development of some cancers.

Proteins:
Sonic hedgehog protein (SHH, Q15465); Protein patched homolog 1 (PTCH1, Q13635); Smoothened homolog (SMO, Q99835); Glycogen synthase kinase-3 beta (GSK3B, P49841); cAMP-dependent protein kinase catalytic subunit beta (PRKACB, P22694); cAMP-dependent protein kinase catalytic subunit gamma (PRKACG, P22612); cAMP-dependent protein kinase type I-alpha regulatory subunit (PRKAR1A, P10644); cAMP-dependent protein kinase type I-beta regulatory subunit (PRKAR1B, P31321); cAMP-dependent protein kinase type II-alpha regulatory subunit (PRKAR2A, P13861); cAMP-dependent protein kinase type II-beta regulatory subunit (PRKAR2B, P31323); Zinc finger protein GLI1 (GLI1, P08151); Zinc finger protein GLI2 (GLI2, P10070); Transcriptional activator GLI3 (GLI3, P10071); Suppressor of fused homolog (SUFU, Q9UMX1); Dual specificity tyrosine-phosphorylation-regulated kinase 1A (DYRK1A, Q13627); Dual specificity tyrosine-phosphorylation-regulated kinase 1B (DYRK1B, Q9Y463)

Compounds and other labels in the diagram:
Proliferation; Transcriptional Regulation

References:
PMID 25636508, PMID 28379718